# Aerobactin
KEGG compound C05554

## Properties
- Formula: C22H36N4O13
- Exact mass: 564.2279
- Mol weight: 564.54

## Reactions
- N2-Citryl-N6-acetyl-N6-hydroxy-L-lysine + N6-Acetyl-N6-hydroxy-L-lysine + ATP <=> Aerobactin + AMP + Diphosphate (R10091, EC 6.3.2.39)

## Pathways
- Biosynthesis of various siderophores (map00975)
- Metabolic pathways (map01100)
- Biosynthesis of secondary metabolites (map01110)
- Microbial metabolism in diverse environments (map01120)

## Modules
- Aerobactin biosynthesis, lysine => aerobactin (M00918)

## Classification
- Secondary metabolites in pathway maps [br08011.html] > Biosynthetic pathways and modules of secondary metabolites

## Cross-references
- CAS: 26198-65-2
- PubChem: 7887
- ChEBI: 18157
- J-GLOBAL: J93.384H
